Organism: Arabidopsis thaliana
Source: AraCyc PMN 17

Reactions in order:
1. H+ + H2O + cytidine => uridine + ammonium (EC 3.5.4.5)
   enzyme: cytidine deaminase, encoded by AT4G29610, AT4G29620, AT2G19570, AT4G29570, AT4G29600, AT4G29640, AT4G29580, AT4G29630, AT4G29650
2. uridine + ATP => H+ + UMP + ADP (EC 2.7.1.48)
   enzyme: uridine/cytidine kinase, encoded by AT4G26510, AT3G27440, AT1G55810, AT1G03030, AT3G27190
   enzyme: uridine kinase, encoded by AT5G40870; evidence: PMID 17143579. Note: The cDNA encoding a bifunctional enzyme expressing both uridine activity (UK) and uracil phosphoribosyltransferase activity (UPRT) has been identified in Arabidopsis thaliana. The uridine kinase activity was found in the N-terminal region whereas the uracil phosphoribosyltransferase activity was located in the C-terminal region. The molecular function of UK, i.e. catalyzing the formation of uridine 5'-monophosphate (UMP) from uridine and adenine 5'-triphosphate (ATP) and UPRT, i.e. catalyzing the formation of UMP from uracil and phosphoribosyl-alpha-1-pyrophosphate (PRPP), respectively was confirmed in mutants and double mutants of E. coli. These mutants were unable to express UK and/or UPRT activities and therefore unable to use either the uracil compound equivalent 5-fluorouracil (5-FU) or the uridine compound equivalent 5-fluorouridine (5-FD). Wildtype bacteria treated with this compounds show severely retarded growth and this phentotype could be rescued from the unimpaired mutants by transgenic expressing the corresponding AtUT/UPRT1 gene from Arabidopsis thalaiana. The same results were obtained by expression of the single UT or UPRT domains from AtUT/UPTR1 in those mutants. In addition, Arabidopsis wildtype plants also show a retardation growth phenotype and a severe loss of chlorophyll after treatment with 5-FU and 5-FD whereas an Arabidopsis T-DNA insertion mutant defective in the corresponding gene (At5g40870, AtUT/UPRT1) was not impaired at all [PMID 17143579].
3. cytidine + ATP => CMP + ADP + H+ (EC 2.7.1.48, 2.7.1.213)
   enzyme: uridine/cytidine kinase, encoded by AT4G26510, AT3G27440, AT1G55810, AT1G03030, AT3G27190
   enzyme: Uridine/cytidine kinase UKL1, chloroplastic, encoded by AT5G40870; evidence: PMID 17143579. Note: The cDNA encoding a bifunctional enzyme expressing both uridine activity (UK) and uracil phosphoribosyltransferase activity (UPRT) has been identified in Arabidopsis thaliana. The uridine kinase activity was found in the N-terminal region whereas the uracil phosphoribosyltransferase activity was located in the C-terminal region. The molecular function of UK, i.e. catalyzing the formation of uridine 5'-monophosphate (UMP) from uridine and adenine 5'-triphosphate (ATP) and UPRT, i.e. catalyzing the formation of UMP from uracil and phosphoribosyl-alpha-1-pyrophosphate (PRPP), respectively was confirmed in mutants and double mutants of E. coli. These mutants were unable to express UK and/or UPRT activities and therefore unable to use either the uracil compound equivalent 5-fluorouracil (5-FU) or the uridine compound equivalent 5-fluorouridine (5-FD). Wildtype bacteria treated with this compounds show severely retarded growth and this phentotype could be rescued from the unimpaired mutants by transgenic expressing the corresponding AtUT/UPRT1 gene from Arabidopsis thalaiana. The same results were obtained by expression of the single UT or UPRT domains from AtUT/UPTR1 in those mutants. In addition, Arabidopsis wildtype plants also show a retardation growth phenotype and a severe loss of chlorophyll after treatment with 5-FU and 5-FD whereas an Arabidopsis T-DNA insertion mutant defective in the corresponding gene (At5g40870, AtUT/UPRT1) was not impaired at all [PMID 17143579].

Genes (18): AT4G29610, AT4G29620, CDA1, AT4G29570, AT4G29600, AT4G29640, AT4G29580, AT4G29630, AT4G29650, UKL4, UKL5, UKL3, UK/UPRT1, AT1G03030, UKL2, AT2G01460, AT1G73980, AT1G26190

Pathway name: pyrimidine ribonucleosides salvage I

Identifier: PWY-7193
Pathway class: Pyrimidine Nucleotide Salvage
Part of: superpathway of pyrimidine ribonucleosides salvage
Linked pathways: CMP -> CMP phosphorylation; uridine -> transport; cytidine -> transport; UMP -> UTP and CTP de novo biosynthesis
References: PMID 16669783, 19563437, 21828290, 211379, 12244448

Summary:
Supporting evidence for this pathway in Arabidopsis thaliana col: This pathway is on the list of Accept-If-Predicted Pathways (AIPP) generated for the COMET project, which includes pathways that are present widely throughout the plant kingdom. The AIPP list contains pathways that are automatically accepted if they are predicted for any plant species database. However, AIPP pathways are not automatically imported into databases if they are not predicted by the Pathologic program. Summary from MetaCyc: General Background The essential ribonucleoside triphosphates (UTP and CTP) can be synthesized either de novo (see superpathway of pyrimidine ribonucleotides de novo biosynthesis) or by utilizing free pyrimidine bases (uracil and cytosine) or their nucleosides (uridine and cytidine) by importing them from the environment. Both free bases and nucleosides can be imported into the cell by specialized transporters [PMID 8982282, 22616996, 22857534]. On the other hand, nucleotides (which are phosphorylated) can not be imported due to their negative charge, and thus can not be salvaged from the environment. Salvage is very important for many types of organisms and cells. Studies with the plant Arabidopsis thaliana showed that uracil salvage is necessary for early development [PMID 19563437] and that uridine salvage plays a crucial role in photoassimilate allocation and partioning [PMID 21828290]. The inability to salvage uracil caused a light-dependent dramatic pale-green to albino phenotype, dwarfism and the inability to produce viable progeny in loss-of-function mutants [PMID 19563437]. In mammals it is generally accepted that only the liver and kidney maintain de novo pyrimidine and purine synthesis, and supply other tissues and organs, including the brain, with pyrimidine nucleosides (mainly uridine) and purine nucleosides and bases for nucleotide synthesis [PMID 11782482, 15772079, 16769123]. Any of the pyrimidine bases and pyrimidine nucleosides can in theory serve as a total source of pyrimidine for ribonucleoside triphosphates biosynthesis (and subsequently for deoxyribonucleoside triphosphates synthesis). It is well documented that yeast prefer to salvage nucleobases, while animals prefer the salvage of nucleosides. About This Pathway The key enzyme in this salvage pathway is uridine-cytidine kinase (also known as uridine kinase, EC 2.7.1.48). This enzyme catalyzes the phosphorylation of the nucleosides uridine and cytidine to their monophosphate forms. The enzyme is found in archaea, bacteria, fungi, plants and animals, although some differences exists among the enzymes. For example, the enzyme from Escherichia coli prefers GTP as the phosphate donor [PMID 211379], while the mammalian enzyme prefers ATP. The enzymes from Arabidopsis thaliana are dual-domain proteins, with the second domain resembling EC 2.4.2.9, uracil phosphoribosyltransferase, although they were shown to lack such activity [PMID 19563437]. Another enzyme that participates in the salvage of nucleosides is cytidine deaminase (EC 3.5.4.5). It has been shown in Escherichia coli that exogenously supplied cytidine is not directly converted to CMP. Instead, a very active cytidine deaminase converts it rapidly to uridine, which is phosphorylated to UMP, and eventually converted to UTP and CTP. However, exogenously supplied cytidine will be phosphorylated to CMP if cytidine deaminase is blocked by mutation. This pathway was shown to be the exclusive pyrimidine ribonucleoside salvage pathway operating in potato tubers [PMID 12244448].
